lophirone B
Mus musculus, Comparative Toxicogenomics Database, MeSH C000613963

Lophirone B results in increased expression of protein:
- Nfe2l2, Pik3r1 (PMID 29697884)

Interactions in context:
- lophirone B inhibits the reaction [Acetaminophen results in decreased secretion of ALB protein] (PMID 29697884)
- lophirone B inhibits the reaction [Acetaminophen results in decreased activity of CAT protein] (PMID 29697884)
- lophirone B inhibits the reaction [Acetaminophen results in increased expression of RELA protein] (PMID 29697884)

Effects on cell and tissue processes:
- lophirone B inhibits the reaction [Acetaminophen results in increased bilirubin transport], in Serum (PMID 29697884)
- lophirone B inhibits the reaction [[Acetaminophen results in increased bilirubin transport] which results in increased abundance of Bilirubin], in Serum (PMID 29697884)
- lophirone B inhibits the reaction [Acetaminophen results in increased glutathione metabolic process], in Liver (PMID 29697884)
- lophirone B inhibits the reaction [[Acetaminophen results in increased glutathione metabolic process] which results in decreased abundance of Glutathione], in Liver (PMID 29697884)
- lophirone B inhibits the reaction [Acetaminophen results in increased lipid oxidation], in Liver (PMID 29697884)
- lophirone B inhibits the reaction [[Acetaminophen results in increased lipid oxidation] which results in increased abundance of Malondialdehyde], in Liver (PMID 29697884)
- lophirone B inhibits the reaction [Acetaminophen results in increased negative regulation of protein kinase B signaling], in Liver (PMID 29697884)
- lophirone B inhibits the reaction [Acetaminophen results in increased negative regulation of superoxide dismutase activity], in Liver (PMID 29697884)
- lophirone B results in increased positive regulation of protein kinase C signaling, in Liver (PMID 29697884)
- lophirone B inhibits the reaction [Acetaminophen results in increased protein oxidation], in Liver (PMID 29697884)
